Ferrocene-containing nucleoside analogue targets DNA replication in pancreatic cancer cells
A ferrocene-containing nucleoside analogue targets DNA replication in pancreatic cancer cells. Marium Rana, et al. Metallomics. 2022;14(7):mfac041. PMC9320222, F9

Compound 1-(S,Rp) stalls DNA replication in pancreatic ductal adenoma carcinoma cells resulting in activation of downstream signalling pathways and replication fork arrest. Highlighted in green are genes of this pathway that are statistically significantly transcriptionally activated in response to treatment with 1-(S,Rp). These include three out of the four genes involved in formation of the ‘9-1-1 checkpoint complex clamp’ (HUS1, Rad1 and Rad17) and two out of the three genes that form the MRN complex (MRE11 and NBN). Also detected experimentally and shown as red circles was phosphorylation of RPA1 and both checkpoint kinases 1 and 2. Diagram created in Biorender, www.biorender.com.

Text mining of the figure suggests these Homo sapiens genes: BRCA1, HUS1, RAD1, RAD17, ATR, ATM, BRCA2, RAD51, RPA1, MRE11, NBN, RAD50
